# TIAN_ALBINO-MUTANT_DN

Organism: Arabidopsis thaliana
Source: PlantGSEA

Down-regulated genes(top 50) in the albino mutant (Table S2 PubmedID:17468106)

EluciDating the function of each gene in a genome is important for understanding the whole organism. We previously constructed 4000 disruptant mutants of Arabidopsis by insertion of Ds transposons. Here, we describe a top-down phenomics approach based on metabolic profiling that uses one-dimensional 1H and two-dimensional 1H,13C NMR analyses and transcriptome analysis of albino mutant lines of Arabidopsis. One-dimensional 1H NMR metabolic fingerprinting revealed global metabolic changes in the albino mutants, notably a decrease in aromatic metabolites and changes in aliphatic metabolites. NMR measurements of plants fed with 13C6-glucose showed that the albino lines had dramatically different 13C-labeling patterns and increased levels of several amino acids, especially Asn and Gln. Microarray analysis of one of the albino lines revealed a unique expression profile and showed that changes in the expression of genes encoding metabolic enzymes did not correspond with changes in the levels of metabolites. Collectively, these results suggest that albino mutants lose the normal carbon/nitrogen balance, presumably mainly through lack of photosynthesis. Our study offers an idea of how much the metabolite network is affected by chloroplast function in plants and shows the effectiveness of NMR-based metabolic analysis for metabolite profiling. On the basis of these findings, we propose that future investigations of plant systems biology combine transcriptomic, metabolomic, and phenomic analyses of gene disruptant lines

Genes (50):
CML41, AT5G44380, AT3G46280, GAT1_2.1, PS2, EXT4, BGL2, AT4G12500, PHT1;2, PHT1;4, HB1, PNP-A, AT1G30700, COBL2, AT5G39580, BCS1, AT1G22690, PYD4, AT3G29970, SPX3, AT4G22470, AT4G16563, KAT3, SULTR1;2, AT1G43910,
AT2G41380, AT1G54010, AT4G12490, EXT3, AT4G23680, AT1G23140, AMY1, ChiC, XTR6, AT2G15130, EARLI1, BCB, AT5G20790, GRXS13, SDR4, PEPC1, UPI, ChlAKR, AT1G13750, HIR2, ATPMEPCRB, BAM5, ATBFRUCT1, AT3G20370, AT3G59930

Authors: Liming Lai and Xijin Ge
Collection: Literature
